Protein: ZNF282 (zinc finger protein 282)
Species: Homo sapiens
Database: PhosphoSitePlus regulatory sites
Protein type: C2H2-type zinc finger protein
UniProt: Q9UDV7

Modified sites with a known effect (3):
- K293 sumoylation: QDASSQVkREDTLCV | function: molecular association, regulation | process: carcinogenesis, induced; transcription, induced | protein binding: CALCOCO1 (induced); ER-alpha (induced) | PMID 22986521
- K331 sumoylation: QDLLSRIkQEEHQCV | function: molecular association, regulation | process: carcinogenesis, induced; transcription, induced | protein binding: CALCOCO1 (induced); ER-alpha (induced) | PMID 22986521
- K369 sumoylation: HDILSWIkQEEQPYP | function: molecular association, regulation | process: carcinogenesis, induced; transcription, induced | protein binding: CALCOCO1 (induced); ER-alpha (induced) | PMID 22986521
